PI3K/AKT signaling module and cross-talk with other pathway
Therapeutic implications of targeting the PI3Kinase/AKT/mTOR signaling module in melanoma therapy. Ali R Jazirehi, et al. Am J Cancer Res. 2012;2(2):178-191. PMC3304564, F1

The PI3K/AKT signaling module and cross-talk with other pathway. Upon binding of growth factors to receptor tyrosine kinases (RTK) a cascade of events are triggered resulting in the activation of PI3Kinase and subsequent AKT activation (module I). This cascade leads to inhibition of pro-apoptotic signaling molecules (BAD, BIM, BAX, Cas-pase 9) or induction of anti-apoptotic Bcl-2, Mcl-1, BCL-XL, Bcl-w conferring a growth advantage to the tumor cells. One of the major targets of AKT is the mTOR (module Ii) which is also implicated in cell growth and metabolism. The intricacy of the AKT pathway is further complicated by its cross-talk, via various positive and negative regulatory feedback loops, with multiple major cell survival pathways including: NF-κB (module II), RAS/RAF/MEK/ERK MAPK (module III), p38MAPK (module IV), JNK MAPK (module V). This elaborate network of signaling pathways will amplify the anti-apoptotic signaling and confer a resistant phenotype to the malignant melanoma cells.

Automatic matches of the figure's words to Homo sapiens gene names (unchecked): PTEN, TSC2, BAX, RHEB
